Increase, Reactive oxygen species leads to Increased Sodium-sensitive hypertension
Key event relationship 2328, AOP-Wiki
Upstream event: Increase, Reactive oxygen species
Downstream event: Increased Sodium-sensitive hypertension

Part of:
- Hyperactivation of ACE/Ang-II/AT1R axis leading to chronic kidney disease (AOP 384)